Organism: Homo sapiens

Regulation collected from pathway and interaction resources:
1. TRIM28 (Transcription intermediary factor 1-beta) regulates transcription of [this gene product] [PAZAR; PMID 17542650]

Intercellular roles and location: intracellular, transmembrane, transmembrane predicted

Target: FMO2
Identifier: Q99518
Protein name: Flavin-containing monooxygenase 2